Weinstein_1995_NHE3 (CellML model, repository biosimulations/biosimulations-physiome)

Publication: PMID 7658195

Na/H antiporter ion transport kidney proximal tubule renal

Component concentrations
  values: Na_ext = 0.1 mM, Na_int = 0 mM, H_ext = 3.1623e-05 mM, H_int = 0.001 mM, NH4_ext = 1 mM, NH4_int = 0 mM
  d(NH4_ext)/dtime = 39
Component fluxes
  plot = (-1) / (J_NHE3_Na / J_NHE3_Na_Max)